Protein: N
Species: SARSCoV1
Database: PhosphoSitePlus regulatory sites
UniProt: P59595

Modified sites with a known effect (5):
- K62 sumoylation: TALTQHGkEELRFPR | domain CoV_nucleocap | function: molecular association, regulation | protein binding: Nucleocapsid Protein (induced) | note: sumoylation-mediated homo-oligomerization | PMID 15848177
- S189 phosphorylation: QASSRSSsRSRGNSR | domain CoV_nucleocap | function: molecular association, regulation | protein binding: Nucleocapsid Protein (induced) | note: di-domain self-association | PMID 23717688
- S202 phosphorylation: SRNSTPGsSRGNSPA | domain CoV_nucleocap | function: molecular association, regulation | protein binding: Nucleocapsid Protein (induced) | note: di-domain self-association | PMID 23717688
- S203 phosphorylation: RNSTPGSsRGNSPAR | domain CoV_nucleocap | function: molecular association, regulation | protein binding: Nucleocapsid Protein (induced) | note: di-domain self-association | PMID 23717688
- S207 phosphorylation: PGSSRGNsPARMASG | domain CoV_nucleocap | function: molecular association, regulation | protein binding: Nucleocapsid Protein (induced) | note: di-domain self-association | PMID 23717688
